Reaction: UDP (MNXM1102128) + Betanin (MNXM1371651) + H(+) (MNXM1) = UDP-alpha-D-glucose (MNXM1364019) + Betanidin (MNXM1371737)
Mass and charge balanced.

The same reaction in each source database:
- KEGG: Betanidin + UDP-glucose <=> Betanin + UDP
- MetaCyc: UDP-alpha-D-glucose + betanidin => H+ + betanin + UDP

Names: UDP-glucose:betanidin 5-O-beta-D-glucosyltransferase
EC numbers: 2.4.1; 2.4.1.-
Source identifiers: KEGG R08822, MetaCyc RXN-8479
MetaNetX MNXR198259
